Pathway: CTP biosynthesis via de novo pathway
Organism: Xanthomonas oryzae pv. oryzae (strain KACC10331 / KXO85)

Class: Pyrimidine metabolism

Sub-pathway: UDP from UMP (UMPK route)
Step 1 of 1: Uridylate kinase, gene pyrH (XOO1974), UniProt Q5H1E3, EC 2.7.4.22
  UMP + ATP = UDP + ADP [RHEA:24400]
  Regulation: Inhibited by UTP.
  Location: Cytoplasm
  Evidence for the pathway: by sequence model

Sub-pathway: CTP from UDP
Step 2 of 2: CTP synthase, gene pyrG (XOO2967), UniProt Q5GYK0, EC 6.3.4.2
  UTP + L-glutamine + ATP + H2O = CTP + L-glutamate + ADP + phosphate + 2 H(+) [RHEA:26426]
  L-glutamine + H2O = L-glutamate + NH4(+) [RHEA:15889]
  UTP + NH4(+) + ATP = CTP + ADP + phosphate + 2 H(+) [RHEA:16597]
  Regulation: Allosterically activated by GTP, when glutamine is the substrate; GTP has no effect on the reaction when ammonia is the substrate. The allosteric effector GTP functions by stabilizing the protein conformation that binds the tetrahedral intermediate(s) formed during glutamine hydrolysis. Inhibited by the product CTP, via allosteric rather than competitive inhibition.
  Evidence for the pathway: by sequence model
